Bhalla2004_MAPK_network_2003 (BioModels MODEL9081220742) (part 1 of 4)

Publication: PMID 15298883

Compartments: default_compartment (size 1e-18); geometry (size 1e-12); geometry_sbo_1_sbc_ (size 1.6667e-18)

Species
- PKC_slash_PKC_minus_Ca [geometry]: initial 3.72083e-17
- PKC_slash_PKC_minus_DAG_minus_AA_star_ [geometry]: initial 4.91367e-18
- PKC_slash_PKC_minus_Ca_minus_AA_star_ [geometry]: initial 1.75e-16
- PKC_slash_PKC_minus_Ca_minus_memb_star_ [geometry]: initial 1.3896e-17
- PKC_slash_PKC_minus_DAG_minus_memb_star_ [geometry]: initial 9.43517e-21
- PKC_slash_PKC_minus_basal_star_ [geometry]: initial 0
- PKC_slash_PKC_minus_AA_star_ [geometry]: initial 1.81333e-17
- PKC_slash_PKC_minus_Ca_minus_DAG [geometry]: initial 8.46317e-23
- PKC_slash_PKC_minus_DAG [geometry]: initial 1.16102e-16
- PKC_slash_PKC_minus_DAG_minus_AA [geometry]: initial 2.51883e-19
- PKC_slash_PKC_minus_cytosolic [geometry]: initial 1
- DAG [geometry]: initial 0
- AA [geometry]: initial 0
- PKC_minus_active_slash_PKC_minus_act_minus_raf_slash_PKC_minus_act_minus_raf_cplx [geometry]: initial 0
- PKC_minus_active_slash_PKC_minus_inact_minus_GAP_slash_PKC_minus_inact_minus_GAP_cplx [geometry]: initial 0
- PKC_minus_active_slash_PKC_minus_act_minus_GEF_slash_PKC_minus_act_minus_GEF_cplx [geometry]: initial 0
- PKC_minus_active_slash_PKC_minus_phosph_minus_neurogranin_slash_PKC_minus_phosph_minus_neurogranin_cplx [geometry]: initial 0
- PKC_minus_active_slash_PKC_minus_phosph_minus_ng_minus_CaM_slash_PKC_minus_phosph_minus_ng_minus_CaM_cplx [geometry]: initial 0
- PKC_minus_active_slash_phosph_minus_AC2_slash_phosph_minus_AC2_cplx [geometry]: initial 0
- PLA2_slash_PLA2_minus_cytosolic [geometry]: initial 0.4
- PLA2_slash_PLA2_minus_Ca_star_ [geometry]: initial 0
- PLA2_slash_PLA2_minus_Ca_star__slash_kenz_slash_kenz_cplx [geometry]: initial 0
- PLA2_slash_PIP2_minus_PLA2_star_ [geometry]: initial 0
- PLA2_slash_PIP2_minus_PLA2_star__slash_kenz_slash_kenz_cplx [geometry]: initial 0
- PLA2_slash_PIP2_minus_Ca_minus_PLA2_star_ [geometry]: initial 0
- PLA2_slash_PIP2_minus_Ca_minus_PLA2_star__slash_kenz_slash_kenz_cplx [geometry]: initial 0
- PLA2_slash_DAG_minus_Ca_minus_PLA2_star_ [geometry]: initial 0
- PLA2_slash_DAG_minus_Ca_minus_PLA2_star__slash_kenz_slash_kenz_cplx [geometry]: initial 0
- PLA2_slash_PLA2_star__minus_Ca [geometry]: initial 0
- PLA2_slash_PLA2_star__minus_Ca_slash_kenz_slash_kenz_cplx [geometry]: initial 0
- PLA2_slash_PLA2_star_ [geometry]: initial 0
- MAPK_star_ [geometry]: initial 0
- MAPK_star__slash_MAPK_star__slash_MAPK_star__cplx [geometry]: initial 0
- MAPK_star__slash_MAPK_star__minus_feedback_slash_MAPK_star__minus_feedback_cplx [geometry]: initial 0
- MAPK_star__slash_phosph_Sos_slash_phosph_Sos_cplx [geometry]: initial 0
- IP3 [geometry]: initial 0.73
- PLCbeta_slash_PLC [geometry]: initial 0.8
- PLCbeta_slash_PLC_minus_Ca [geometry]: initial 0
- PLCbeta_slash_PLC_minus_Ca_slash_PLC_minus_Ca_slash_PLC_minus_Ca_cplx [geometry]: initial 0
- PLCbeta_slash_PLC_minus_Ca_minus_Gq [geometry]: initial 0
- PLCbeta_slash_PLC_minus_Ca_minus_Gq_slash_PLCb_minus_Ca_minus_Gq_slash_PLCb_minus_Ca_minus_Gq_cplx [geometry]: initial 0
- PLCbeta_slash_PLC_minus_Gq [geometry]: initial 0
- BetaGamma [geometry]: initial 0
- G_star_GTP [geometry]: initial 0
- G_star_GDP [geometry]: initial 0
- Gq_slash_G_minus_GDP [geometry]: initial 1
- Gq_slash_mGluR [geometry]: initial 0.3
- Gq_slash_Rec_minus_Glu [geometry]: initial 0
- Gq_slash_Rec_minus_Gq [geometry]: initial 0
- Gq_slash_Rec_minus_Glu_minus_Gq [geometry]: initial 0
- Gq_slash_Blocked_minus_rec_minus_Gq [geometry]: initial 0
- MAPK_slash_craf_minus_1 [geometry]: initial 0.2
- MAPK_slash_craf_minus_1_star_ [geometry]: initial 0
- MAPK_slash_MAPKK [geometry]: initial 0.18
- MAPK_slash_MAPK [geometry]: initial 0.36
- MAPK_slash_craf_minus_1_star__star_ [geometry]: initial 0
- MAPK_slash_MAPK_minus_tyr [geometry]: initial 0
- MAPK_slash_MAPKK_star_ [geometry]: initial 0
- PP1_minus_active_slash_Deph_minus_thr286_slash_Deph_minus_thr286_cplx [geometry]: initial 0
- MAPK_slash_MAPKK_star__slash_MAPKKtyr_slash_MAPKKtyr_cplx [geometry]: initial 0
- MAPK_slash_MAPKK_star__slash_MAPKKthr_slash_MAPKKthr_cplx [geometry]: initial 0
- MAPK_slash_MAPKK_minus_ser [geometry]: initial 0
- MAPK_slash_Raf_minus_GTP_minus_Ras_star_ [geometry]: initial 0
- MAPK_slash_Raf_minus_GTP_minus_Ras_star__slash_Raf_minus_GTP_minus_Ras_star__dot_1_slash_Raf_minus_GTP_minus_Ras_star__dot_1_cplx [geometry]: initial 0
- MAPK_slash_Raf_minus_GTP_minus_Ras_star__slash_Raf_minus_GTP_minus_Ras_star__dot_2_slash_Raf_minus_GTP_minus_Ras_star__dot_2_cplx [geometry]: initial 0
- MKP_minus_1 [geometry]: initial 0.0024
- MKP_minus_1_slash_MKP1_minus_tyr_minus_deph_slash_MKP1_minus_tyr_minus_deph_cplx [geometry]: initial 0
- MKP_minus_1_slash_MKP1_minus_thr_minus_deph_slash_MKP1_minus_thr_minus_deph_cplx [geometry]: initial 0
- PPhosphatase2A [geometry]: initial 0.224
- PPhosphatase2A_slash_craf_minus_deph_slash_craf_minus_deph_cplx [geometry]: initial 0
- PPhosphatase2A_slash_MAPKK_minus_deph_slash_MAPKK_minus_deph_cplx [geometry]: initial 0
- PPhosphatase2A_slash_MAPKK_minus_deph_minus_ser_slash_MAPKK_minus_deph_minus_ser_cplx [geometry]: initial 0
- PPhosphatase2A_slash_craf_star__star__minus_deph_slash_craf_star__star__minus_deph_cplx [geometry]: initial 0
- Ras_slash_GEF_minus_Gprot_minus_bg [geometry]: initial 0
- Ras_slash_GEF_minus_Gprot_minus_bg_slash_GEF_minus_bg_act_minus_ras_slash_GEF_minus_bg_act_minus_ras_cplx [geometry]: initial 0
- Ras_slash_inact_minus_GEF [geometry]: initial 0.1
- Ras_slash_GEF_star_ [geometry]: initial 0
- Ras_slash_GEF_star__slash_GEF_star__minus_act_minus_ras_slash_GEF_star__minus_act_minus_ras_cplx [geometry]: initial 0
- Ras_slash_GTP_minus_Ras [geometry]: initial 0
- Ras_slash_GDP_minus_Ras [geometry]: initial 0.2
- Ras_slash_GAP_star_ [geometry]: initial 0
- Ras_slash_GAP [geometry]: initial 0.002
- Ras_slash_GAP_slash_GAP_minus_inact_minus_ras_slash_GAP_minus_inact_minus_ras_cplx [geometry]: initial 0
- Ras_slash_inact_minus_GEF_star_ [geometry]: initial 0
- Ras_slash_CaM_minus_GEF [geometry]: initial 0
- Ras_slash_CaM_minus_GEF_slash_CaM_minus_GEF_minus_act_minus_ras_slash_CaM_minus_GEF_minus_act_minus_ras_cplx [geometry]: initial 0
- PKA_minus_active [geometry]: initial 0
- PKA_minus_active_slash_PKA_minus_phosph_minus_GEF_slash_PKA_minus_phosph_minus_GEF_cplx [geometry]: initial 0
- PKA_minus_active_slash_PKA_minus_phosph_minus_I1_slash_PKA_minus_phosph_minus_I1_cplx [geometry]: initial 0
- PKA_minus_active_slash_phosph_minus_PDE_slash_phosph_minus_PDE_cplx [geometry]: initial 0
- CaM_minus_Ca4 [geometry]: initial 0
- Shc_star__dot_Sos_dot_Grb2 [geometry]: initial 0
- Shc_star__dot_Sos_dot_Grb2_slash_Sos_dot_Ras_GEF_slash_Sos_dot_Ras_GEF_cplx [geometry]: initial 0
- EGFR_slash_EGFR [geometry]: initial 0.166667
- EGFR_slash_L_dot_EGFR [geometry]: initial 0
- EGFR_slash_L_dot_EGFR_slash_phosph_PLC_g_slash_phosph_PLC_g_cplx [geometry]: initial 0
- EGFR_slash_L_dot_EGFR_slash_phosph_Shc_slash_phosph_Shc_cplx [geometry]: initial 0
- EGFR_slash_SHC [geometry]: initial 0.5
- EGFR_slash_SHC_star_ [geometry]: initial 0
- EGFR_slash_Internal_L_dot_EGFR [geometry]: initial 0
- Sos_slash_Sos_star__dot_Grb2 [geometry]: initial 0
- Sos_slash_Grb2 [geometry]: initial 1
- Sos_slash_Sos_dot_Grb2 [geometry]: initial 0
- Sos_slash_Sos_star_ [geometry]: initial 0
- Sos_slash_Sos [geometry]: initial 0.1
- PLC_g_slash_PLC_g [geometry]: initial 0.82
- PLC_g_slash_PLC_G_star_ [geometry]: initial 0
- PLC_g_slash_Ca_dot_PLC_g [geometry]: initial 0
- PLC_g_slash_Ca_dot_PLC_g_star_ [geometry]: initial 0
- CaMKII_slash_CaMKII [geometry]: initial 70
- CaMKII_slash_CaMKII_minus_CaM [geometry]: initial 0
- CaMKII_slash_CaMKII_minus_thr286_star__minus_CaM [geometry]: initial 0
- CaMKII_slash_CaMKII_star__star__star_ [geometry]: initial 0
- CaMKII_slash_CaMKII_minus_thr286 [geometry]: initial 0
- CaMKII_slash_CaMK_minus_thr306 [geometry]: initial 0
- CaMKII_slash_tot_CaM_CaMKII_slash_CaM_act_305_slash_CaM_act_305_cplx [geometry]: initial 0
- CaMKII_slash_tot_CaM_CaMKII_slash_CaM_act_286_slash_CaM_act_286_cplx [geometry]: initial 0
- CaMKII_slash_tot_autonomous_CaMKII_slash_auton_305_slash_auton_305_cplx [geometry]: initial 0
- CaMKII_slash_tot_autonomous_CaMKII_slash_auton_286_slash_auton_286_cplx [geometry]: initial 0
- PP1_minus_active [geometry]: initial 1.8
- PP1_minus_active_slash_Deph_minus_thr305_slash_Deph_minus_thr305_cplx [geometry]: initial 0
- PP1_minus_active_slash_Deph_minus_thr306_slash_Deph_minus_thr306_cplx [geometry]: initial 0
- PP1_minus_active_slash_Deph_minus_thr286c_slash_Deph_minus_thr286c_cplx [geometry]: initial 0
- PP1_minus_active_slash_Deph_thr286b_slash_Deph_thr286b_cplx [geometry]: initial 0
- CaM_slash_CaM [geometry]: initial 20
- CaM_slash_neurogranin_minus_CaM [geometry]: initial 0
- CaM_slash_neurogranin_star_ [geometry]: initial 0
- CaM_slash_neurogranin [geometry]: initial 10
- CaM_minus_Ca3 [geometry]: initial 0
- CaM_minus_TR2_minus_Ca2 [geometry]: initial 0
- CaM_po_Ca_pc_n_minus_CaNAB_slash_dephosph_neurogranin_slash_dephosph_neurogranin_cplx [geometry]: initial 0
- CaM_po_Ca_pc_n_minus_CaNAB_slash_dephosph_inhib1_slash_dephosph_inhib1_cplx [geometry]: initial 0
- CaM_po_Ca_pc_n_minus_CaNAB_slash_dephosph_minus_PP1_minus_I_star__slash_dephosph_minus_PP1_minus_I_star__cplx [geometry]: initial 0
- PP1_slash_I1 [geometry]: initial 1.8
- PP1_slash_I1_star_ [geometry]: initial 0.001
- PP1_slash_PP1_minus_I1_star_ [geometry]: initial 0
- PP1_slash_PP1_minus_I1 [geometry]: initial 0
- PP2A [geometry]: initial 0.12
- PP2A_slash_PP2A_minus_dephosph_minus_I1_slash_PP2A_minus_dephosph_minus_I1_cplx [geometry]: initial 0
- PP2A_slash_PP2A_minus_dephosph_minus_PP1_minus_I_star__slash_PP2A_minus_dephosph_minus_PP1_minus_I_star__cplx [geometry]: initial 0
- CaNAB_minus_Ca4 [geometry]: initial 0
- CaNAB_minus_Ca4_slash_dephosph_inhib1_noCaM_slash_dephosph_inhib1_noCaM_cplx [geometry]: initial 0
- PP2B_slash_CaNAB [geometry]: initial 1
- PP2B_slash_CaNAB_minus_Ca2 [geometry]: initial 0
- PP2B_slash_CaMCa3_minus_CaNAB [geometry]: initial 0
- PP2B_slash_CaMCa2_minus_CANAB [geometry]: initial 0
- PP2B_slash_CaMCa4_minus_CaNAB [geometry]: initial 0
- PKA_slash_R2C2 [geometry]: initial 0.5
- PKA_slash_R2C2_minus_cAMP [geometry]: initial 0
- PKA_slash_R2C2_minus_cAMP2 [geometry]: initial 0
- PKA_slash_R2C2_minus_cAMP3 [geometry]: initial 0
- PKA_slash_R2C2_minus_cAMP4 [geometry]: initial 0
- PKA_slash_R2C_minus_cAMP4 [geometry]: initial 0
- PKA_slash_R2_minus_cAMP4 [geometry]: initial 0
- PKA_slash_PKA_minus_inhibitor [geometry]: initial 0.25
- PKA_slash_inhibited_minus_PKA [geometry]: initial 0
- cAMP [geometry]: initial 0
- AC_slash_AC1_minus_CaM [geometry]: initial 0
- AC_slash_AC1 [geometry]: initial 0.02
- AC_slash_AC2_star_ [geometry]: initial 0
- AC_slash_AC2_minus_Gs [geometry]: initial 0
- AC_slash_AC2 [geometry]: initial 0.015
- AC_slash_AC1_minus_Gs [geometry]: initial 0
- AC_slash_AMP [geometry_sbo_1_sbc_]: initial 325490
- AC_slash_AC2_star__minus_Gs [geometry]: initial 0
- AC_slash_cAMP_minus_PDE [geometry]: initial 0.45
- AC_slash_cAMP_minus_PDE_slash_PDE_slash_PDE_cplx [geometry]: initial 0
- AC_slash_cAMP_minus_PDE_star_ [geometry]: initial 0
- AC_slash_cAMP_minus_PDE_star__slash_PDE_star__slash_PDE_star__cplx [geometry]: initial 0
- AC_slash_PDE1 [geometry]: initial 2
- AC_slash_PDE1_slash_PDE1_slash_PDE1_cplx [geometry]: initial 0
- AC_slash_CaM_dot_PDE1 [geometry]: initial 0
- AC_slash_CaM_dot_PDE1_slash_CaM_dot_PDE1_slash_CaM_dot_PDE1_cplx [geometry]: initial 0
- Gs_minus_alpha [geometry]: initial 0
- PLA2_slash_APC [geometry]: initial 30; fixed. arachodonylphosphatidylcholine is the favoured substrate from Wijkander and Sundler, JBC 202 pp 873-880, 1991. Their assay used 30 uM substrate, which is what the kinetics in this model are based on. For the later model we should locate a more realistic value for APC.
- temp_minus_PIP2 [geometry]: initial 2.5; fixed. This isn\'t explicitly present in the M&L model, but is obviously needed. I assume its conc is fixed at 1uM for now, which is a bit high. PLA2 is stim 7x by PIP2 @ 0.5 uM (Leslie and Channon BBA 1045:261(1990) Leslie and Channon say PIP2 is present at 0.1 - 0.2mol% range in membs, which comes to 50 nM. Ref is Majerus et al Cell 37 pp 701-703 1984 Lets use a lower level of 30 nM, same ref....
- Glu [geometry]: initial 0; fixed. Varying the amount of (steady state) glu between .01 uM and up, the final amount of G*GTP complex does not change much. This means that the system should be reasonably robust wr to the amount of glu in the synaptic cleft. It would be nice to know how fast it is removed.
- PLCbeta_slash_Inositol [geometry]: initial 0; fixed
- PLCbeta_slash_PC [geometry_sbo_1_sbc_]: initial 0; fixed. Phosphatidylcholine is the main (around 55%) metabolic product of DAG, follwed by PE (around 25%). Ref is Welsh and Cabot, JCB35:231-245(1987)
- PIP2 [geometry]: initial 10; fixed
- Gq_slash_mGluRAntag [geometry]: initial 0; fixed. I am implementing this as acting only on the Rec-Gq complex, based on a more complete model PLC_Gq48.g which showed that the binding to the rec alone contributed only a small amount.
- EGFR_slash_EGF [geometry]: initial 0; fixed
- AC_slash_ATP [geometry]: initial 5000; fixed. ATP is present in all cells between 2 and 10 mM. See Lehninger.
- Ca [geometry]: initial 0.08; fixed
- PKC_minus_active [geometry]: initial 0.02; fixed
- CaMKII_slash_tot_CaM_CaMKII [geometry]: initial 0; fixed
- CaMKII_slash_tot_autonomous_CaMKII [geometry]: initial 0; fixed
- CaM_po_Ca_pc_n_minus_CaNAB [geometry]: initial 0; fixed

Reactions
1. PKC_slash_PKC_minus_act_minus_by_minus_Ca: PKC_slash_PKC_minus_cytosolic [geometry] + Ca [geometry] <=> PKC_slash_PKC_minus_Ca [geometry]
   rate = kf * PKC_slash_PKC_minus_cytosolic * Ca - kb * PKC_slash_PKC_minus_Ca
   with kf = 6e-13 litre^2 10^-6 mole^-1 second^-1, kb = 5e-13 litre second^-1
   Need est of rate of assoc of Ca and PKC. Assume it is fast The original parameter-searched kf of 439.4 has been scaled by 1/6e8 to account for change of units to n. Kf now 8.16e-7, kb=.6085 Raised kf to 1e-6 to match Ca curve, kb to .5
2. PKC_slash_PKC_minus_act_minus_by_minus_DAG: DAG [geometry] + PKC_slash_PKC_minus_Ca [geometry] <=> PKC_slash_PKC_minus_Ca_minus_DAG [geometry]
   rate = kf * DAG * PKC_slash_PKC_minus_Ca - kb * PKC_slash_PKC_minus_Ca_minus_DAG
   with kf = 7.9998e-15 litre^2 10^-6 mole^-1 second^-1, kb = 8.6348e-12 litre second^-1
   Need est of rate. Assume it is fast Obtained from param search kf raised 10 X : see Shinomura et al PNAS 88 5149-5153 1991. kf changed from 3.865e-7 to 2.0e-7 in line with closer analysis of Shinomura data. 26 June 1996: Corrected DAG data: reduce kf 15x from 2e-7 to 1.333e-8
3. PKC_slash_PKC_minus_Ca_minus_to_minus_memb: PKC_slash_PKC_minus_Ca [geometry] <=> PKC_slash_PKC_minus_Ca_minus_memb_star_ [geometry]
   rate = kf * PKC_slash_PKC_minus_Ca - kb * PKC_slash_PKC_minus_Ca_minus_memb_star_
   with kf = 1.2705e-12 litre second^-1, kb = 3.5026e-12 litre second^-1
4. PKC_slash_PKC_minus_DAG_minus_to_minus_memb: PKC_slash_PKC_minus_Ca_minus_DAG [geometry] <=> PKC_slash_PKC_minus_DAG_minus_memb_star_ [geometry]
   rate = kf * PKC_slash_PKC_minus_Ca_minus_DAG - kb * PKC_slash_PKC_minus_DAG_minus_memb_star_
   with kf = 1e-12 litre second^-1, kb = 1e-13 litre second^-1
   Raise kb from .087 to 0.1 to match data from Shinomura et al. Lower kf from 1.155 to 1.0 to match data from Shinomura et al.
5. PKC_slash_PKC_minus_act_minus_by_minus_Ca_minus_AA: PKC_slash_PKC_minus_Ca [geometry] + AA [geometry] <=> PKC_slash_PKC_minus_Ca_minus_AA_star_ [geometry]
   rate = kf * PKC_slash_PKC_minus_Ca * AA - kb * PKC_slash_PKC_minus_Ca_minus_AA_star_
   with kf = 1.2e-15 litre^2 10^-6 mole^-1 second^-1, kb = 1e-13 litre second^-1
   Schaechter and Benowitz We have to increase Kf for conc scaling Changed kf to 2e-9 on Sept 19, 94. This gives better match.
6. PKC_slash_PKC_minus_act_minus_by_minus_DAG_minus_AA: PKC_slash_PKC_minus_DAG_minus_AA [geometry] <=> PKC_slash_PKC_minus_DAG_minus_AA_star_ [geometry]
   rate = kf * PKC_slash_PKC_minus_DAG_minus_AA - kb * PKC_slash_PKC_minus_DAG_minus_AA_star_
   with kf = 2e-12 litre second^-1, kb = 2e-13 litre second^-1
   Assume slowish too. Schaechter and Benowitz
7. PKC_slash_PKC_minus_basal_minus_act: PKC_slash_PKC_minus_cytosolic [geometry] <=> PKC_slash_PKC_minus_basal_star_ [geometry]
   rate = kf * PKC_slash_PKC_minus_cytosolic - kb * PKC_slash_PKC_minus_basal_star_
   with kf = 1e-12 litre second^-1, kb = 5e-11 litre second^-1
   Initial basal levels were set by kf = 1, kb = 20. In model, though, the basal levels of PKC activity are higher.
8. PKC_slash_PKC_minus_act_minus_by_minus_AA: AA [geometry] + PKC_slash_PKC_minus_cytosolic [geometry] <=> PKC_slash_PKC_minus_AA_star_ [geometry]
   rate = kf * AA * PKC_slash_PKC_minus_cytosolic - kb * PKC_slash_PKC_minus_AA_star_
   with kf = 1.2e-16 litre^2 10^-6 mole^-1 second^-1, kb = 1e-13 litre second^-1
   Raise kf from 1.667e-10 to 2e-10 to get better match to data.
9. PKC_slash_PKC_minus_n_minus_DAG: PKC_slash_PKC_minus_cytosolic [geometry] + DAG [geometry] <=> PKC_slash_PKC_minus_DAG [geometry]
   rate = kf * PKC_slash_PKC_minus_cytosolic * DAG - kb * PKC_slash_PKC_minus_DAG
   with kf = 6e-16 litre^2 10^-6 mole^-1 second^-1, kb = 1e-13 litre second^-1
   kf raised 10 X based on Shinomura et al PNAS 88 5149-5153 1991 closer analysis of Shinomura et al: kf now 1e-8 (was 1.66e-8). Further tweak. To get sufficient AA synergy, increase kf to 1.5e-8 26 June 1996: Corrected DAG levels: reduce kf by 15x from 1.5e-8 to 1e-9
10. PKC_slash_PKC_minus_n_minus_DAG_minus_AA: PKC_slash_PKC_minus_DAG [geometry] + AA [geometry] <=> PKC_slash_PKC_minus_DAG_minus_AA [geometry]
   rate = kf * PKC_slash_PKC_minus_DAG * AA - kb * PKC_slash_PKC_minus_DAG_minus_AA
   with kf = 1.8e-14 litre^2 10^-6 mole^-1 second^-1, kb = 2e-12 litre second^-1
   Reduced kf to 0.66X to match Shinomura et al data. Initial: kf = 3.3333e-9 New: 2e-9 Newer: 2e-8 kb was 0.2 now 2.
11. PLA2_slash_PLA2_minus_Ca_minus_act: PLA2_slash_PLA2_minus_cytosolic [geometry] + Ca [geometry] <=> PLA2_slash_PLA2_minus_Ca_star_ [geometry]
   rate = kf * PLA2_slash_PLA2_minus_cytosolic * Ca - kb * PLA2_slash_PLA2_minus_Ca_star_
   with kf = 1.00002e-12 litre^2 10^-6 mole^-1 second^-1, kb = 1e-13 litre second^-1
   Leslie and Channon BBA 1045 (1990) 261-270 fig6 pp267.
12. PLA2_slash_PIP2_minus_PLA2_minus_act: temp_minus_PIP2 [geometry] + PLA2_slash_PLA2_minus_cytosolic [geometry] <=> PLA2_slash_PIP2_minus_PLA2_star_ [geometry]
   rate = kf * temp_minus_PIP2 * PLA2_slash_PLA2_minus_cytosolic - kb * PLA2_slash_PIP2_minus_PLA2_star_
   with kf = 1.2e-15 litre^2 10^-6 mole^-1 second^-1, kb = 5e-13 litre second^-1
13. PLA2_slash_PIP2_minus_Ca_minus_PLA2_minus_act: temp_minus_PIP2 [geometry] + PLA2_slash_PLA2_minus_Ca_star_ [geometry] <=> PLA2_slash_PIP2_minus_Ca_minus_PLA2_star_ [geometry]
   rate = kf * temp_minus_PIP2 * PLA2_slash_PLA2_minus_Ca_star_ - kb * PLA2_slash_PIP2_minus_Ca_minus_PLA2_star_
   with kf = 1.2e-14 litre^2 10^-6 mole^-1 second^-1, kb = 1e-13 litre second^-1
14. PLA2_slash_DAG_minus_Ca_minus_PLA2_minus_act: DAG [geometry] + PLA2_slash_PLA2_minus_Ca_star_ [geometry] <=> PLA2_slash_DAG_minus_Ca_minus_PLA2_star_ [geometry]
   rate = kf * DAG * PLA2_slash_PLA2_minus_Ca_star_ - kb * PLA2_slash_DAG_minus_Ca_minus_PLA2_star_
   with kf = 3e-15 litre^2 10^-6 mole^-1 second^-1, kb = 4e-12 litre second^-1
   27 June 1996 Scaled kf down by 0.015 from 3.33e-7 to 5e-9 to fit with revised DAG estimates and use of mole-fraction to calculate eff on PLA2.
15. PLA2_slash_Degrade_minus_AA: AA [geometry] <=> PLA2_slash_APC [geometry]
   rate = kf * AA - kb * PLA2_slash_APC
   with kf = 4e-13 litre second^-1, kb = 0 litre second^-1
   I need to check if the AA degradation pathway really leads back to APC. Anyway, it is a convenient buffered pool to dump it back into. For the purposes of the full model we use a rate of degradation of 0.2/sec Raised decay to 0.4 : see PLA35.g notes for Feb17
16. PLA2_slash_PLA2_star__minus_Ca_minus_act: PLA2_slash_PLA2_star_ [geometry] + Ca [geometry] <=> PLA2_slash_PLA2_star__minus_Ca [geometry]
   rate = kf * PLA2_slash_PLA2_star_ * Ca - kb * PLA2_slash_PLA2_star__minus_Ca
   with kf = 6e-12 litre^2 10^-6 mole^-1 second^-1, kb = 1e-13 litre second^-1
   To start off, same kinetics as the PLA2-Ca-act direct pathway. Oops ! Missed out the Ca input to this pathway first time round. Let\'s raise the forward rate about 3x to 5e-6. This will let us reduce the rather high rates we have used for the kenz on PLA2*-Ca. In fact, it may be that the rates are not that different, just that this pathway for getting the PLA2 to the memb is more efficien....
17. PLA2_slash_dephosphorylate_minus_PLA2_star_: PLA2_slash_PLA2_star_ [geometry] <=> PLA2_slash_PLA2_minus_cytosolic [geometry]
   rate = kf * PLA2_slash_PLA2_star_ - kb * PLA2_slash_PLA2_minus_cytosolic
   with kf = 1.7e-13 litre second^-1, kb = 0 litre second^-1
18. PLCbeta_slash_Act_minus_PLC_minus_Ca: Ca [geometry] + PLCbeta_slash_PLC [geometry] <=> PLCbeta_slash_PLC_minus_Ca [geometry]
   rate = kf * Ca * PLCbeta_slash_PLC - kb * PLCbeta_slash_PLC_minus_Ca
   with kf = 3e-12 litre^2 10^-6 mole^-1 second^-1, kb = 1e-12 litre second^-1
   Affinity for Ca = 1uM without AlF, 0.1 with: from Smrcka et al science 251 pp 804-807 1991 so [Ca].kf = kb so kb/kf = 1 * 6e5 = 1/1.66e-6 11 June 1996: Raised affinity to 5e-6 to maintain balance. See notes.
19. PLCbeta_slash_Degrade_minus_IP3: IP3 [geometry] <=> PLCbeta_slash_Inositol [geometry]
   rate = kf * IP3 - kb * PLCbeta_slash_Inositol
   with kf = 2.5e-12 litre second^-1, kb = 0 litre second^-1
   The enzyme is IP3 5-phosphomonesterase. about 45K. Actual products are Ins(1,4)P2, and cIns(1:2,4,5)P3. review in Majerus et al Science 234 1519-1526, 1986. Meyer and Stryer 1988 PNAS 85:5051-5055 est decay of IP3 at 1-3/sec
20. PLCbeta_slash_Degrade_minus_DAG: DAG [geometry] <=> PLCbeta_slash_PC [geometry_sbo_1_sbc_]
   rate = kf * DAG - kb * PLCbeta_slash_PC
   with kf = 1.5e-13 litre second^-1, kb = 0 litre second^-1
   These rates are the same as for degrading IP3, but I am sure that they could be improved. Lets double kf to 0.2, since the amount of DAG in the cell should be <= 1uM. Need to double it again, for the same reason. kf now 0.5 27 June 1996 kf is now 0.02 to get 50 sec time course 30 Aug 1997: Raised kf to 0.11 to accomodate PLC_gamma 27 Mar 1998: kf now 0.15 for PLC_gamma
21. PLCbeta_slash_Act_minus_PLC_minus_by_minus_Gq: G_star_GTP [geometry] + PLCbeta_slash_PLC_minus_Ca [geometry] <=> PLCbeta_slash_PLC_minus_Ca_minus_Gq [geometry]
   rate = kf * G_star_GTP * PLCbeta_slash_PLC_minus_Ca - kb * PLCbeta_slash_PLC_minus_Ca_minus_Gq
   with kf = 2.52e-11 litre^2 10^-6 mole^-1 second^-1, kb = 1e-12 litre second^-1
   Affinity for Gq is > 20 nM (Smrcka et al Science251 804-807 1991) so [Gq].kf = kb so 40nM * 6e5 = kb/kf = 24e3 so kf = 4.2e-5, kb =1
22. PLCbeta_slash_Inact_minus_PLC_minus_Gq: PLCbeta_slash_PLC_minus_Ca_minus_Gq [geometry] <=> G_star_GDP [geometry] + PLCbeta_slash_PLC_minus_Ca [geometry]
   rate = kf * PLCbeta_slash_PLC_minus_Ca_minus_Gq - kb * G_star_GDP * PLCbeta_slash_PLC_minus_Ca
   with kf = 1.33e-14 litre second^-1, kb = 0 litre^2 10^-6 mole^-1 second^-1
   This process is assumed to be directly caused by the inactivation of the G*GTP to G*GDP. Hence, kf = .013 /sec = 0.8/min, same as the rate for Inact-G. kb = 0 since this is irreversible. We may be interested in studying the role of PLC as a GAP. If so, the kf would be faster here than in Inact-G
23. PLCbeta_slash_PLC_minus_bind_minus_Gq: PLCbeta_slash_PLC [geometry] + G_star_GTP [geometry] <=> PLCbeta_slash_PLC_minus_Gq [geometry]
   rate = kf * PLCbeta_slash_PLC * G_star_GTP - kb * PLCbeta_slash_PLC_minus_Gq
   with kf = 2.52e-12 litre^2 10^-6 mole^-1 second^-1, kb = 1e-12 litre second^-1
   this binding does not produce active PLC. This step was needed to implement the described (Smrcka et al) increase in affinity for Ca by PLC once Gq was bound. The kinetics are the same as the binding step for Ca-PLC to Gq. June 1996: Changed the kf to 4.2e-5 to 4.2e-6 to preserve balance around the reactions.
24. PLCbeta_slash_PLC_minus_Gq_minus_bind_minus_Ca: Ca [geometry] + PLCbeta_slash_PLC_minus_Gq [geometry] <=> PLCbeta_slash_PLC_minus_Ca_minus_Gq [geometry]
   rate = kf * Ca * PLCbeta_slash_PLC_minus_Gq - kb * PLCbeta_slash_PLC_minus_Ca_minus_Gq
   with kf = 3e-11 litre^2 10^-6 mole^-1 second^-1, kb = 1e-12 litre second^-1
   this step has a high affinity for Ca, from Smrcka et al. 0.1uM so kf /kb = 1/6e4 = 1.666e-5:1. See the Act-PLC-by-Gq reac. 11 Jun 1996: Raised kf to 5e-5 based on match to conc-eff curves from Smrcka et al.
25. Gq_slash_RecLigandBinding: Gq_slash_mGluR [geometry] + Glu [geometry] <=> Gq_slash_Rec_minus_Glu [geometry]
   rate = kf * Gq_slash_mGluR * Glu - kb * Gq_slash_Rec_minus_Glu
   with kf = 1.68e-11 litre^2 10^-6 mole^-1 second^-1, kb = 1e-11 litre second^-1
   kf = kf from text = 1e7 / M / sec = 10 /uM/sec = 10 / 6e5 / # / sec = 1.67e-5 kb = kr from text = 60 / sec Note that we continue to use uM here since [phenylephrine] is also in uM. From Martin et al FEBS Lett 316:2 191-196 1993 we have Kd = 600 nM Assuming kb = 10/sec, we get kf = 10/(0.6 uM * 6e5) = 2.8e-5 1/sec/#
26. Gq_slash_Basal_minus_Act_minus_G: Gq_slash_G_minus_GDP [geometry] <=> G_star_GTP [geometry] + BetaGamma [geometry]
   rate = kf * Gq_slash_G_minus_GDP - kb * G_star_GTP * BetaGamma
   with kf = 1e-16 litre second^-1, kb = 0 litre^2 10^-6 mole^-1 second^-1
   kf = kg1 = 0.01/sec, kb = 0. This is the basal exchange of GTP for GDP.
27. Gq_slash_Trimerize_minus_G: G_star_GDP [geometry] + BetaGamma [geometry] <=> Gq_slash_G_minus_GDP [geometry]
   rate = kf * G_star_GDP * BetaGamma - kb * Gq_slash_G_minus_GDP
   with kf = 6e-12 litre^2 10^-6 mole^-1 second^-1, kb = 0 litre second^-1
   kf == kg3 = 1e-5 /cell/sec. As usual, there is no back-reaction kb = 0
28. Gq_slash_Inact_minus_G: G_star_GTP [geometry] <=> G_star_GDP [geometry]
   rate = kf * G_star_GTP - kb * G_star_GDP
   with kf = 1.33e-14 litre second^-1, kb = 0 litre second^-1
   From Berstein et al JBC 267:12 8081-8088 1992, kcat for GTPase activity of Gq is only 0.8/min
29. Gq_slash_Rec_minus_Glu_minus_bind_minus_Gq: Gq_slash_G_minus_GDP [geometry] + Gq_slash_Rec_minus_Glu [geometry] <=> Gq_slash_Rec_minus_Glu_minus_Gq [geometry]
   rate = kf * Gq_slash_G_minus_GDP * Gq_slash_Rec_minus_Glu - kb * Gq_slash_Rec_minus_Glu_minus_Gq
   with kf = 6e-15 litre^2 10^-6 mole^-1 second^-1, kb = 1e-16 litre second^-1
   This is the k1-k2 equivalent for enzyme complex formation in the binding of Rec-Glu to Gq. See Fay et al Biochem 30 5066-5075 1991. kf = 5e-5 which is nearly the same as calculated by Fay et al. (4.67e-5) kb = .04 June 1996: Closer reading of Fay et al suggests that kb <= 0.0001, so kf = 1e-8 by detailed balance. This reaction appears to be neglible.